Peptidoglycan recycling in Rhodococcus erythropolis (strain PR4 / NBRC 100887)

Class: Cell wall biogenesis

Member: Anhydro-N-acetylmuramic acid kinase, gene anmK (RER_12160), UniProt C0ZSV1, EC 2.7.1.170
  1,6-anhydro-N-acetyl-beta-muramate + ATP + H2O = N-acetyl-D-muramate 6-phosphate + ADP + H(+) [RHEA:24952]
  Function: Catalyzes the specific phosphorylation of 1,6-anhydro-N-acetylmuramic acid (anhMurNAc) with the simultaneous cleavage of the 1,6-anhydro ring, generating MurNAc-6-P. Is required for the utilization of anhMurNAc either imported from the medium or derived from its own cell wall murein, and thus plays a role in cell wall recycling.
  Evidence for the pathway: by sequence model
